increase, placental insufficiency
Key event 1892, AOP-Wiki

Level of organisation: Organ
Upstream events: abnormal, placental vasculature morphology
Downstream events: increase, Preeclampsia

Part of:
- AhR activation leading to preeclampsia (AOP 151, as key event)